Type: protein
Organism: Homo sapiens

Curated causal relations that act on it:
- GCC2 (GRIP and coiled-coil domain-containing protein 2) up-regulates the activity of [this protein] by relocalization.
  Evidence (PMID 18195106): Rab9-dependent transport from late endosomes to the Golgi requires the Rab9 effectors p40 (Diaz et al., 1997) and TIP47 (Diaz and Pfeffer, 1998), a protein that recognizes the cytoplasmic domains of the two types of MPRs and packages them into nascent transport vesicles (Carroll et al., 2001). MPR recycling also utilizes a TGN-localized coiled-coil protein named GCC185 that is also a Rab9 effector
- LE-TGN SNARE (complex: STX16, STX10, VAMP3, VTI1A) up-regulates the activity of [this protein] by relocalization.
  Evidence (PMID 18195106; Homo sapiens): These findings place the retromer complex upstream of both STX10 function and the GCC185 tethering complex in MPR transport. Together, our data suggest that STX10, STX16, Vti1a, and VAMP3 are important for the trafficking of both CD- and CI-MPRs. Thus, MPRs must pass through a compartment of pH ≤ 5.5 before returning to the Golgi to carry out their biological function.
- PLIN3 (Perilipin-3) up-regulates the activity of [this protein] by relocalization.
  Evidence (PMID 9590177; Chlorocebus aethiops, COS cell): TIP47 is present in cytosol and on endosomes and is required for MPR transport from endosomes to the trans-Golgi network in vitro and in vivo. TIP47 recognizes a phenylalanine/tryptophan signal in the tail of the cation-dependent MPR that is essential for its proper sorting within the endosomal pathway. These data suggest that TIP47 binds MPR cytoplasmic domains and facilitates their collection into transport vesicles destined for the Golgi.
- RABEPK (Rab9 effector protein with kelch motifs) up-regulates the activity of [this protein] by relocalization.
  Evidence (PMID 9230071): P40 is a very potent transport factor in that the pure, recombinant protein can stimulate, significantly, an in vitro transport assay that measures transport of mannose 6-phosphate receptors from endosomes to the trans-Golgi network. The functional importance of p40 is confirmed by the finding that anti-p40 antibodies inhibit in vitro transport. Finally, p40 shows synergy with Rab9 in terms of its ability to stimulate mannose 6-phosphate receptor transport. These data are consistent with a model in which p40 and Rab9 act together to drive the process of transport vesicle docking.

Regulated entity: M6PR
Identifier: P20645
Protein name: Cation-dependent mannose-6-phosphate receptor